Caption: The mevalonate biosynthetic pathway. It operates in all eukaryotes, thus mammals and humans inclusive, but with some “branch-specific “variability that is mainly linked to the presence or absence of the gene coding for the enzyme squalene synthase that is needed for the synthesis of squalene. This is the precursor of cholesterol, with its many functions, e.g., in the synthesis of sterols and “vertebrate-type steroid hormones”. Insects, nematodes and some other species cannot synthesize squalene. Hence, cholesterol is a vitamin for them. They 1215 1216 convert farnesol into esters () whose juvenile hormone activity (in bioassays) is much 1217 higher than the mild one of farnesol itself. Adapted from , ). Copyright permission not required.
Paper: Mode of Action of Farnesol, the “Noble Unknown” in Particular in Ca2+ Homeostasis, and Its Juvenile Hormone-Esters in Evolutionary Retrospect. Arnold De Loof, et al. Front Neurosci. 2019;13:141. PMC6397838, FIGURE 5
Pathway figure: The mevalonate biosynthetic pathway
